selenobetaine
Mus musculus, Comparative Toxicogenomics Database, MeSH C048731

Interactions in context:
- SLC6A20B protein results in increased uptake of selenobetaine (PMID 18845132)
